RHEA:41215: 1-octadecanoyl-2-(5Z,8Z,11Z,14Z-eicosatetraenoyl)-sn-glycero-3-phospho-(1D-myo-inositol) + H2O = 1-octadecanoyl-sn-glycero-3-phospho-(1D-myo-inositol) + (5Z,8Z,11Z,14Z)-eicosatetraenoate + H(+)

Left side:
- 1-octadecanoyl-2-(5Z,8Z,11Z,14Z-eicosatetraenoyl)-sn-glycero-3-phospho-(1D-myo-inositol) [1-octadecanoyl-2-arachidonoyl-sn-glycero-3-phospho-D-myo-inositol(1−)]: CHEBI:133606; formula C47H82O13P, charge -1; SMILES CCCCC/C=C\C/C=C\C/C=C\C/C=C\CCCC(=O)O[C@H](COC(=O)CCCCCCCCCCCCCCCCC)COP(=O)([O-])O[C@@H]1[C@H](O)[C@H](O)[C@@H](O)[C@H](O)[C@H]1O
- H2O [water]: CHEBI:15377; formula H2O, charge 0; SMILES O
Right side:
- 1-octadecanoyl-sn-glycero-3-phospho-(1D-myo-inositol) [1-octadecanoyl-sn-glycero-3-phospho-D-myo-inositol(1−)]: CHEBI:74243; formula C27H52O12P, charge -1; SMILES CCCCCCCCCCCCCCCCCC(=O)OC[C@@H](O)COP(=O)([O-])O[C@@H]1[C@H](O)[C@H](O)[C@@H](O)[C@H](O)[C@H]1O
- (5Z,8Z,11Z,14Z)-eicosatetraenoate [arachidonate]: CHEBI:32395; formula C20H31O2, charge -1; SMILES CCCCC/C=C\C/C=C\C/C=C\C/C=C\CCCC(=O)[O-]
- H(+) [hydron]: CHEBI:15378; formula H, charge 1; SMILES [H+]
Reaction SMILES (left to right): CCCCC/C=C\C/C=C\C/C=C\C/C=C\CCCC(=O)O[C@H](COC(=O)CCCCCCCCCCCCCCCCC)COP(=O)([O-])O[C@@H]1[C@H](O)[C@H](O)[C@@H](O)[C@H](O)[C@H]1O.[H]O[H]>>CCCCCCCCCCCCCCCCCC(=O)OC[C@@H](O)COP(=O)([O-])O[C@@H]1[C@H](O)[C@H](O)[C@@H](O)[C@H](O)[C@H]1O.CCCCC/C=C\C/C=C\C/C=C\C/C=C\CCCC(=O)[O-].[H+]
Status: approved, chemically balanced.

Enzymes curated in Swiss-Prot (3 proteins, 3 organisms):
- Homo sapiens (Human): PLA2G5, Phospholipase A2 group V (P39877; physiological direction left-to-right; experimental; PMID:8300559)
- Mus musculus (Mouse): Pla2g5, Phospholipase A2 group V (P97391; physiological direction left-to-right; by similarity)
- Rattus norvegicus (Rat): Pla2g5, Phospholipase A2 group V (P51433; physiological direction left-to-right; by similarity)

Literature: PMID:8300559
